Tricarboxylic acid cycle in Actinobacillus succinogenes (strain ATCC 55618 / DSM 22257 / CCUG 43843 / 130Z)

Class: Carbohydrate metabolism

Sub-pathway: succinate from succinyl-CoA (ligase route)
Step 1 of 1: Succinate--CoA ligase [ADP-forming] subunit beta, gene sucC (Asuc_1565), UniProt A6VPM2, EC 6.2.1.5
  succinyl-CoA + ADP + phosphate => succinate + ATP + CoA [RHEA:17661]
  succinyl-CoA + GDP + phosphate => GTP + succinate + CoA [RHEA:22120]
  Cofactors: Mg(2+)
  Evidence for the pathway: by sequence model
